Pathway figure: TTP–HuR pathway cascade following miR-29a inhibition
Paper: miR-29a inhibition normalizes HuR over-expression and aberrant AU-rich mRNA stability in invasive cancer. Wijdan Al-Ahmadi, et al. J Pathol. 2013 May;230(1):28-38. PMC3732382, F7
Candidate Homo sapiens genes, from OCR of the figure and alias matching: MMP1, ELAVL1, MMP13

Caption: TTP–HuR pathway cascade following miR-29a inhibition. Inhibition of miR-29a relieves post-transcriptional repression of TTP; more TTP is produced that binds to and destabilizes HuR mRNA and other pro-cancer mRNAs. As a result, a normalized TTP–HuR balance is created, leading to enhanced ARE mRNA instability for factors involved in invasion and migration, such as uPA, MMP-1 and MMP-13 and a reduction in migration and invasion.
